JHD1 (SGD:S000000853)
Organism: Saccharomyces cerevisiae S288C
Type: Gene Ontology causal activity model

Annotated activities:
- JHD1 has histone H3K36 demethylase activity [PMID 17369256]
- JHD1 has histone H3K4me3 reader activity [PMID 17142463]
- JHD1 acts in positive regulation of transcription elongation by RNA polymerase II [PMID 17525156]
- JHD1 has zinc ion binding [PMID 30358795]
Other statements:
- JHD1 has no recorded location [GO_REF:0000015]